HrcA regulon
Burkholderia phymatum STM815, RegPrecise 3

Biological process: Heat shock response
Effector: Heat shock
Regulator family: HrcA
Regulator locus tag: Bphy_2503
Regulog: HrcA - Burkholderia
Regulator type: Transcription factor
Regulation mode: repressor
Size: 3 genes in 2 operons
Method: comparative genomics reconstruction; positions are relative to the first gene's start codon

Regulated operons:
- groS-groL. Site: TTAGCACTCACCGCACGAGAGTGCTAA at -100 (score 7.6). Genes: groS (Bphy_2334): Heat shock protein 60 family co-chaperone GroES; groL (Bphy_2333): Heat shock protein 60 family chaperone GroEL.
- rpoH. Site: TTAGCACTCGGTAGATGAGAGTGCTAA at -82 (score 7.3). Genes: rpoH (Bphy_0301): Heat shock response RNA polymerase sigma factor RpoH (Sigma 32).
